Organism: Staphylococcus epidermidis (strain ATCC 12228 / FDA PCI 1200)

Sub-pathway: biotin from 7,8-diaminononanoate
Step 1 of 2: ATP-dependent dethiobiotin synthetase BioD, gene bioD (SE_0179), UniProt Q8CQD8, EC 6.3.3.3
  (7R,8S)-7,8-diammoniononanoate + CO2 + ATP = (4R,5S)-dethiobiotin + ADP + phosphate + 3 H(+) [RHEA:15805]
  Cofactors: Mg(2+)
  Location: Cytoplasm
  Function: Catalyzes a mechanistically unusual reaction, the ATP-dependent insertion of CO2 between the N7 and N8 nitrogen atoms of 7,8-diaminopelargonic acid (DAPA, also called 7,8-diammoniononanoate) to form a ureido ring.
  Evidence for the pathway: by sequence model
Step 2 of 2: Biotin synthase, gene bioB (SE_0234), UniProt Q8CQB3, EC 2.8.1.6
  (4R,5S)-dethiobiotin + (sulfur carrier)-SH + 2 reduced [2Fe-2S]-[ferredoxin] + 2 S-adenosyl-L-methionine = (sulfur carrier)-H + biotin + 2 5'-deoxyadenosine + 2 L-methionine + 2 oxidized [2Fe-2S]-[ferredoxin] [RHEA:22060]
  Cofactors: [4Fe-4S] cluster, [2Fe-2S] cluster
  Evidence for the pathway: by sequence model

Pathway: biotin biosynthesis (cofactor biosynthesis) in Staphylococcus epidermidis (strain ATCC 12228 / FDA PCI 1200).
